MRK 003 (part 1 of 2)
Mus musculus, Comparative Toxicogenomics Database, MeSH C523799

MRK 003 results in decreased expression of mRNA:
- Dtx1, Hes1, Myc (PMID 19246562)
- Hey1, Hey2, Heyl (PMID 20197467)

MRK 003 results in decreased expression of protein:
- Mki67, Slc2a1 (PMID 20197467)
- Hes1 (PMID 19208345)
- Notch1 (PMID 19246562)

MRK 003 results in decreased phosphorylation of protein:
- Rps6, Rps6kb1 (PMID 19246562)
- Akt1 (PMID 20197467)

MRK 003 results in decreased expression of protein modified form:
- App (PMID 17317574)

MRK 003 results in decreased secretion of protein modified form:
- App (PMID 19208345)

MRK 003 affects the expression of mRNA:
- Hes7 (PMID 20197467)

MRK 003 affects the activity of protein:
- Mtor (PMID 19246562)

MRK 003 results in decreased activity of protein:
- Rps6kb1 (PMID 19246562)

Interactions in context:
- ABCB11 results in increased susceptibility to MRK 003 (PMID 19903844)
- ABCD4 results in increased susceptibility to MRK 003 (PMID 19903844)
- ABCG1 results in increased susceptibility to MRK 003 (PMID 19903844)
- ABLIM1 results in decreased susceptibility to MRK 003 (PMID 19903844)
- ABTB2 results in increased susceptibility to MRK 003 (PMID 19903844)
- ABTB3 results in increased susceptibility to MRK 003 (PMID 19903844)
- ACOT1 results in decreased susceptibility to MRK 003 (PMID 19903844)
- ACOX2 results in decreased susceptibility to MRK 003 (PMID 19903844)
- ACSL6 results in increased susceptibility to MRK 003 (PMID 19903844)
- ACTN1 results in increased susceptibility to MRK 003 (PMID 19903844)
- ADAM15 results in increased susceptibility to MRK 003 (PMID 19903844)
- ADAM8 results in increased susceptibility to MRK 003 (PMID 19903844)
- ADAMTS7 results in increased susceptibility to MRK 003 (PMID 19903844)
- ADAMTSL4 results in increased susceptibility to MRK 003 (PMID 19903844)
- ADGRE1 results in increased susceptibility to MRK 003 (PMID 19903844)
- ADORA2B results in increased susceptibility to MRK 003 (PMID 19903844)
- ADORA3 results in increased susceptibility to MRK 003 (PMID 19903844)
- AFP results in increased susceptibility to MRK 003 (PMID 19903844)
- AGPAT4 results in increased susceptibility to MRK 003 (PMID 19903844)
- AIFM2 results in increased susceptibility to MRK 003 (PMID 19903844)
- AKR1B8 results in increased susceptibility to MRK 003 (PMID 19903844)
- ALDH3B1 results in increased susceptibility to MRK 003 (PMID 19903844)
- ALOX5AP results in increased susceptibility to MRK 003 (PMID 19903844)
- ANG3 results in increased susceptibility to MRK 003 (PMID 19903844)
- ANGPTL4 results in increased susceptibility to MRK 003 (PMID 19903844)
- ANKRD33B results in increased susceptibility to MRK 003 (PMID 19903844)
- ANXA1 results in increased susceptibility to MRK 003 (PMID 19903844)
- AP1S3 results in decreased susceptibility to MRK 003 (PMID 19903844)
- APBB1IP results in increased susceptibility to MRK 003 (PMID 19903844)
- APCDD1 results in increased susceptibility to MRK 003 (PMID 19903844)
- APOBR results in increased susceptibility to MRK 003 (PMID 19903844)
- AQP3 results in increased susceptibility to MRK 003 (PMID 19903844)
- ARG1 results in increased susceptibility to MRK 003 (PMID 19903844)
- ARG2 results in increased susceptibility to MRK 003 (PMID 19903844)
- ARHGAP22 results in increased susceptibility to MRK 003 (PMID 19903844)
- ARHGAP31 results in increased susceptibility to MRK 003 (PMID 19903844)
- ARHGAP8 results in decreased susceptibility to MRK 003 (PMID 19903844)
- ARHGEF28 results in increased susceptibility to MRK 003 (PMID 19903844)
- ARK2C results in increased susceptibility to MRK 003 (PMID 19903844)
- ARMCX4 results in decreased susceptibility to MRK 003 (PMID 19903844)
- ARSJ results in increased susceptibility to MRK 003 (PMID 19903844)
- ASPG results in increased susceptibility to MRK 003 (PMID 19903844)
- ATG9B results in increased susceptibility to MRK 003 (PMID 19903844)
- ATP1B1 results in decreased susceptibility to MRK 003 (PMID 19903844)
- ATP2C2 results in decreased susceptibility to MRK 003 (PMID 19903844)
- AXL results in increased susceptibility to MRK 003 (PMID 19903844)
- B3GALT2 results in decreased susceptibility to MRK 003 (PMID 19903844)
- B3GALT5 results in decreased susceptibility to MRK 003 (PMID 19903844)
- B3GNT7 results in increased susceptibility to MRK 003 (PMID 19903844)
- BACH2 results in decreased susceptibility to MRK 003 (PMID 19903844)
- BBS7 results in increased susceptibility to MRK 003 (PMID 19903844)
- BCL11A results in decreased susceptibility to MRK 003 (PMID 19903844)
- BCL2A1A results in increased susceptibility to MRK 003 (PMID 19903844)
- BCL2A1B results in increased susceptibility to MRK 003 (PMID 19903844)
- BCL2A1C results in increased susceptibility to MRK 003 (PMID 19903844)
- BCL2A1D results in increased susceptibility to MRK 003 (PMID 19903844)
- BEND5 results in decreased susceptibility to MRK 003 (PMID 19903844)
- BLVRB results in increased susceptibility to MRK 003 (PMID 19903844)
- BMPER results in decreased susceptibility to MRK 003 (PMID 19903844)
- BNC1 results in increased susceptibility to MRK 003 (PMID 19903844)
- BNC2 results in increased susceptibility to MRK 003 (PMID 19903844)
- BPGM results in decreased susceptibility to MRK 003 (PMID 19903844)
- BPIFC results in increased susceptibility to MRK 003 (PMID 19903844)
- BSPRY results in decreased susceptibility to MRK 003 (PMID 19903844)
- BTN1A1 results in increased susceptibility to MRK 003 (PMID 19903844)
- C1RL results in increased susceptibility to MRK 003 (PMID 19903844)
- C1S results in decreased susceptibility to MRK 003 (PMID 19903844)
- CACNB2 results in increased susceptibility to MRK 003 (PMID 19903844)
- CALR4 results in increased susceptibility to MRK 003 (PMID 19903844)
- CAMK1D results in increased susceptibility to MRK 003 (PMID 19903844)
- CAPN2 results in increased susceptibility to MRK 003 (PMID 19903844)
- CAPSL results in decreased susceptibility to MRK 003 (PMID 19903844)
- CAR13 results in increased susceptibility to MRK 003 (PMID 19903844)
- CAVIN2 results in increased susceptibility to MRK 003 (PMID 19903844)
- CBLC results in decreased susceptibility to MRK 003 (PMID 19903844)
- CBR2 results in increased susceptibility to MRK 003 (PMID 19903844)
- CBX4 results in decreased susceptibility to MRK 003 (PMID 19903844)
- CCDC88C results in decreased susceptibility to MRK 003 (PMID 19903844)
- CCL12 results in increased susceptibility to MRK 003 (PMID 19903844)
- CCL2 results in increased susceptibility to MRK 003 (PMID 19903844)
- CCL3 results in increased susceptibility to MRK 003 (PMID 19903844)
- CCL5 results in increased susceptibility to MRK 003 (PMID 19903844)
- CCL6 results in increased susceptibility to MRK 003 (PMID 19903844)
- CCL7 results in increased susceptibility to MRK 003 (PMID 19903844)
- CCL9 results in increased susceptibility to MRK 003 (PMID 19903844)
- CCN2 results in decreased susceptibility to MRK 003 (PMID 19903844)
- CCNO results in increased susceptibility to MRK 003 (PMID 19903844)
- CCR1 results in increased susceptibility to MRK 003 (PMID 19903844)
- CCR2 results in increased susceptibility to MRK 003 (PMID 19903844)
- CCR5 results in increased susceptibility to MRK 003 (PMID 19903844)
- CD200R1 results in increased susceptibility to MRK 003 (PMID 19903844)
- CD200R4 results in increased susceptibility to MRK 003 (PMID 19903844)
- CD53 results in increased susceptibility to MRK 003 (PMID 19903844)
- CD80 results in increased susceptibility to MRK 003 (PMID 19903844)
- CD86 results in increased susceptibility to MRK 003 (PMID 19903844)
- CDC42BPA results in increased susceptibility to MRK 003 (PMID 19903844)
- CDC42BPB results in increased susceptibility to MRK 003 (PMID 19903844)
- CDH10 results in decreased susceptibility to MRK 003 (PMID 19903844)
- CDH2 results in increased susceptibility to MRK 003 (PMID 19903844)
- CDKL2 results in increased susceptibility to MRK 003 (PMID 19903844)
- CDS1 results in increased susceptibility to MRK 003 (PMID 19903844)
- CEBPB results in increased susceptibility to MRK 003 (PMID 19903844)
- CELA1 results in increased susceptibility to MRK 003 (PMID 19903844)
- CELF4 results in decreased susceptibility to MRK 003 (PMID 19903844)
- CELSR1 results in decreased susceptibility to MRK 003 (PMID 19903844)
- CEP170 results in increased susceptibility to MRK 003 (PMID 19903844)
- CES3 results in decreased susceptibility to MRK 003 (PMID 19903844)
- CFP results in increased susceptibility to MRK 003 (PMID 19903844)
- CGNL1 results in increased susceptibility to MRK 003 (PMID 19903844)
- CH25H results in increased susceptibility to MRK 003 (PMID 19903844)
- CHN1 results in increased susceptibility to MRK 003 (PMID 19903844)
- CHRM3 results in increased susceptibility to MRK 003 (PMID 19903844)
- CHST11 results in increased susceptibility to MRK 003 (PMID 19903844)
- CHST8 results in increased susceptibility to MRK 003 (PMID 19903844)
- CLDN7 results in decreased susceptibility to MRK 003 (PMID 19903844)
- CLEC10A results in increased susceptibility to MRK 003 (PMID 19903844)
- CLEC4D results in increased susceptibility to MRK 003 (PMID 19903844)
- CLEC4N results in increased susceptibility to MRK 003 (PMID 19903844)
- CLEC7A results in increased susceptibility to MRK 003 (PMID 19903844)
- CLIP2 results in increased susceptibility to MRK 003 (PMID 19903844)
- CLIP4 results in increased susceptibility to MRK 003 (PMID 19903844)
- CMA1 results in increased susceptibility to MRK 003 (PMID 19903844)
- CMTM3 results in increased susceptibility to MRK 003 (PMID 19903844)
- CMTM8 results in decreased susceptibility to MRK 003 (PMID 19903844)
- CNIH4 results in increased susceptibility to MRK 003 (PMID 19903844)
- COL11A1 results in decreased susceptibility to MRK 003 (PMID 19903844)
- COL16A1 results in increased susceptibility to MRK 003 (PMID 19903844)
- COL17A1 results in increased susceptibility to MRK 003 (PMID 19903844)
- COL18A1 results in increased susceptibility to MRK 003 (PMID 19903844)
- COL5A3 results in increased susceptibility to MRK 003 (PMID 19903844)
- CPA3 results in increased susceptibility to MRK 003 (PMID 19903844)
- CPE results in increased susceptibility to MRK 003 (PMID 19903844)
- CPEB1 results in increased susceptibility to MRK 003 (PMID 19903844)
- CRCT1 results in increased susceptibility to MRK 003 (PMID 19903844)
- CREB5 results in increased susceptibility to MRK 003 (PMID 19903844)
- CSGALNACT1 results in increased susceptibility to MRK 003 (PMID 19903844)
- CSTA results in increased susceptibility to MRK 003 (PMID 19903844)
- CTH results in decreased susceptibility to MRK 003 (PMID 19903844)
- CTNNAL1 results in increased susceptibility to MRK 003 (PMID 19903844)
- CTSS results in increased susceptibility to MRK 003 (PMID 19903844)
- CXADR results in decreased susceptibility to MRK 003 (PMID 19903844)
- CXCL2 results in increased susceptibility to MRK 003 (PMID 19903844)
- CXXC4 results in decreased susceptibility to MRK 003 (PMID 19903844)
- CYBA results in increased susceptibility to MRK 003 (PMID 19903844)
- CYP11A1 results in increased susceptibility to MRK 003 (PMID 19903844)
- CYP39A1 results in decreased susceptibility to MRK 003 (PMID 19903844)
- CYP3A13 results in increased susceptibility to MRK 003 (PMID 19903844)
- CYSLTR1 results in increased susceptibility to MRK 003 (PMID 19903844)
- DAAM1 results in increased susceptibility to MRK 003 (PMID 19903844)
- DAB2 results in increased susceptibility to MRK 003 (PMID 19903844)
- DDAH2 results in decreased susceptibility to MRK 003 (PMID 19903844)
- DEGS1 results in increased susceptibility to MRK 003 (PMID 19903844)
- DMD results in decreased susceptibility to MRK 003 (PMID 19903844)
- DNAJC22 results in increased susceptibility to MRK 003 (PMID 19903844)
- DNAJC28 results in decreased susceptibility to MRK 003 (PMID 19903844)
- DOCK5 results in increased susceptibility to MRK 003 (PMID 19903844)
- DOK2 results in increased susceptibility to MRK 003 (PMID 19903844)
- DSE results in increased susceptibility to MRK 003 (PMID 19903844)
- DSG2 results in decreased susceptibility to MRK 003 (PMID 19903844)
- DSP results in decreased susceptibility to MRK 003 (PMID 19903844)
- DTX2 results in increased susceptibility to MRK 003 (PMID 19903844)
- DUSP14 results in increased susceptibility to MRK 003 (PMID 19903844)
- DYSF results in increased susceptibility to MRK 003 (PMID 19903844)
- EBI3 results in increased susceptibility to MRK 003 (PMID 19903844)
- ECM1 results in increased susceptibility to MRK 003 (PMID 19903844)
- EDA2R results in increased susceptibility to MRK 003 (PMID 19903844)
- EFHD2 results in increased susceptibility to MRK 003 (PMID 19903844)
- ELMO2 results in increased susceptibility to MRK 003 (PMID 19903844)
- EMILIN2 results in increased susceptibility to MRK 003 (PMID 19903844)
- EMP3 results in increased susceptibility to MRK 003 (PMID 19903844)
- ENO3 results in increased susceptibility to MRK 003 (PMID 19903844)
- ENTREP1 results in decreased susceptibility to MRK 003 (PMID 19903844)
- EPB41 results in decreased susceptibility to MRK 003 (PMID 19903844)
- EPB41L4B results in decreased susceptibility to MRK 003 (PMID 19903844)
- EPB41L5 results in decreased susceptibility to MRK 003 (PMID 19903844)
- EPHA5 results in decreased susceptibility to MRK 003 (PMID 19903844)
- EPHB2 results in increased susceptibility to MRK 003 (PMID 19903844)
- EPPK1 results in decreased susceptibility to MRK 003 (PMID 19903844)
- EPS8 results in increased susceptibility to MRK 003 (PMID 19903844)
- ERBB3 results in decreased susceptibility to MRK 003 (PMID 19903844)
- EVC2 results in increased susceptibility to MRK 003 (PMID 19903844)
- EVI2A results in increased susceptibility to MRK 003 (PMID 19903844)
- EYA4 results in increased susceptibility to MRK 003 (PMID 19903844)
- F10 results in increased susceptibility to MRK 003 (PMID 19903844)
- F13A1 results in increased susceptibility to MRK 003 (PMID 19903844)
- F7 results in increased susceptibility to MRK 003 (PMID 19903844)
- FAM107B results in decreased susceptibility to MRK 003 (PMID 19903844)
- FAM149A results in increased susceptibility to MRK 003 (PMID 19903844)
- FAM83E results in decreased susceptibility to MRK 003 (PMID 19903844)
- FAM83G results in increased susceptibility to MRK 003 (PMID 19903844)
- FBXO21 results in decreased susceptibility to MRK 003 (PMID 19903844)
- FCER1A results in increased susceptibility to MRK 003 (PMID 19903844)
- FCER1G results in increased susceptibility to MRK 003 (PMID 19903844)
- FCGR1 results in increased susceptibility to MRK 003 (PMID 19903844)
- FCGR2B results in increased susceptibility to MRK 003 (PMID 19903844)
- FCGR3 results in increased susceptibility to MRK 003 (PMID 19903844)
- FCGRT results in increased susceptibility to MRK 003 (PMID 19903844)
- FCNA results in increased susceptibility to MRK 003 (PMID 19903844)
- FERMT2 results in increased susceptibility to MRK 003 (PMID 19903844)
- FFAR4 results in decreased susceptibility to MRK 003 (PMID 19903844)
- FGB results in decreased susceptibility to MRK 003 (PMID 19903844)
- FHOD3 results in increased susceptibility to MRK 003 (PMID 19903844)
- FLNC results in increased susceptibility to MRK 003 (PMID 19903844)
- FLVCR2 results in increased susceptibility to MRK 003 (PMID 19903844)
- FMO2 results in decreased susceptibility to MRK 003 (PMID 19903844)
- FOLR2 results in increased susceptibility to MRK 003 (PMID 19903844)
- FOSL1 results in increased susceptibility to MRK 003 (PMID 19903844)
- FOXC2 results in increased susceptibility to MRK 003 (PMID 19903844)
- FOXP1 results in decreased susceptibility to MRK 003 (PMID 19903844)
- FPR1 results in increased susceptibility to MRK 003 (PMID 19903844)
- FPR2 results in increased susceptibility to MRK 003 (PMID 19903844)
- FRAT2 results in decreased susceptibility to MRK 003 (PMID 19903844)
- FRMD4A results in increased susceptibility to MRK 003 (PMID 19903844)
- FURIN results in increased susceptibility to MRK 003 (PMID 19903844)
- FZD4 results in decreased susceptibility to MRK 003 (PMID 19903844)
- FZD6 results in decreased susceptibility to MRK 003 (PMID 19903844)
- GALNT3 results in decreased susceptibility to MRK 003 (PMID 19903844)
- GALNT6 results in increased susceptibility to MRK 003 (PMID 19903844)
- GAS6 results in increased susceptibility to MRK 003 (PMID 19903844)
- GATA2 results in increased susceptibility to MRK 003 (PMID 19903844)
- GATM results in increased susceptibility to MRK 003 (PMID 19903844)
- GCA results in decreased susceptibility to MRK 003 (PMID 19903844)
- GCHFR results in increased susceptibility to MRK 003 (PMID 19903844)
- GCLC results in decreased susceptibility to MRK 003 (PMID 19903844)
- GDNF results in increased susceptibility to MRK 003 (PMID 19903844)
- GGTA1 results in increased susceptibility to MRK 003 (PMID 19903844)
- GIPC2 results in decreased susceptibility to MRK 003 (PMID 19903844)
- GJA1 results in increased susceptibility to MRK 003 (PMID 19903844)
- GJC1 results in increased susceptibility to MRK 003 (PMID 19903844)
- GLIPR1 results in increased susceptibility to MRK 003 (PMID 19903844)
- GNG11 results in increased susceptibility to MRK 003 (PMID 19903844)
- GPAM results in decreased susceptibility to MRK 003 (PMID 19903844)
- GPD2 results in increased susceptibility to MRK 003 (PMID 19903844)
- GPM6B results in decreased susceptibility to MRK 003 (PMID 19903844)
- GPR160 results in increased susceptibility to MRK 003 (PMID 19903844)
- GPRC5A results in increased susceptibility to MRK 003 (PMID 19903844)
- GPT2 results in decreased susceptibility to MRK 003 (PMID 19903844)
- GPX8 results in increased susceptibility to MRK 003 (PMID 19903844)
- GRAMD1B results in increased susceptibility to MRK 003 (PMID 19903844)
- GRN results in increased susceptibility to MRK 003 (PMID 19903844)
- GSG1L results in decreased susceptibility to MRK 003 (PMID 19903844)
- GSN results in increased susceptibility to MRK 003 (PMID 19903844)
- GXYLT2 results in decreased susceptibility to MRK 003 (PMID 19903844)
- H2AC18 results in increased susceptibility to MRK 003 (PMID 19903844)
- HACD4 results in increased susceptibility to MRK 003 (PMID 19903844)
- HAL results in increased susceptibility to MRK 003 (PMID 19903844)
- HBA-PS3 results in increased susceptibility to MRK 003 (PMID 19903844)
- HDAC11 results in decreased susceptibility to MRK 003 (PMID 19903844)
- HDC results in increased susceptibility to MRK 003 (PMID 19903844)
- HEBP2 results in increased susceptibility to MRK 003 (PMID 19903844)
- HK3 results in increased susceptibility to MRK 003 (PMID 19903844)
- HOMER2 results in decreased susceptibility to MRK 003 (PMID 19903844)
- HOPX results in increased susceptibility to MRK 003 (PMID 19903844)
- HOXA1 results in increased susceptibility to MRK 003 (PMID 19903844)
- HSPA12A results in increased susceptibility to MRK 003 (PMID 19903844)
- HTRA1 results in increased susceptibility to MRK 003 (PMID 19903844)
- ID2 results in increased susceptibility to MRK 003 (PMID 19903844)
- ID3 results in decreased susceptibility to MRK 003 (PMID 19903844)
- IER3 results in increased susceptibility to MRK 003 (PMID 19903844)
- IER5 results in increased susceptibility to MRK 003 (PMID 19903844)
- IFFO2 results in increased susceptibility to MRK 003 (PMID 19903844)
- IFI202B results in increased susceptibility to MRK 003 (PMID 19903844)
- IFI203 results in decreased susceptibility to MRK 003 (PMID 19903844)
- IFI47 results in decreased susceptibility to MRK 003 (PMID 19903844)
- IGF2R results in increased susceptibility to MRK 003 (PMID 19903844)
- IGFBP7 results in decreased susceptibility to MRK 003 (PMID 19903844)
- IGH-VJ558 results in decreased susceptibility to MRK 003 (PMID 19903844)
- IL13RA1 results in increased susceptibility to MRK 003 (PMID 19903844)
- IL1RAP results in increased susceptibility to MRK 003 (PMID 19903844)
- IL24 results in increased susceptibility to MRK 003 (PMID 19903844)
- IL33 results in decreased susceptibility to MRK 003 (PMID 19903844)
- IL6 results in increased susceptibility to MRK 003 (PMID 19903844)
- IL6RA results in increased susceptibility to MRK 003 (PMID 19903844)
- ILDR1 results in decreased susceptibility to MRK 003 (PMID 19903844)
- ILVBL results in increased susceptibility to MRK 003 (PMID 19903844)
- IRF1 results in decreased susceptibility to MRK 003 (PMID 19903844)
- IRGM results in decreased susceptibility to MRK 003 (PMID 19903844)
- ITPK1 results in increased susceptibility to MRK 003 (PMID 19903844)
- KANK2 results in increased susceptibility to MRK 003 (PMID 19903844)
- KBTBD11 results in decreased susceptibility to MRK 003 (PMID 19903844)
- KCNJ14 results in increased susceptibility to MRK 003 (PMID 19903844)
- KCNK2 results in increased susceptibility to MRK 003 (PMID 19903844)
- KCNMA1 results in decreased susceptibility to MRK 003 (PMID 19903844)
- KCNMB4 results in increased susceptibility to MRK 003 (PMID 19903844)
- KCNN4 results in increased susceptibility to MRK 003 (PMID 19903844)
- KCTD4 results in increased susceptibility to MRK 003 (PMID 19903844)
- KIF5C results in decreased susceptibility to MRK 003 (PMID 19903844)
- KIFC3 results in increased susceptibility to MRK 003 (PMID 19903844)
- KITL results in increased susceptibility to MRK 003 (PMID 19903844)
- KLF15 results in decreased susceptibility to MRK 003 (PMID 19903844)
- KLRA1 results in increased susceptibility to MRK 003 (PMID 19903844)
- KLRA12 results in increased susceptibility to MRK 003 (PMID 19903844)
- KLRA13-PS results in increased susceptibility to MRK 003 (PMID 19903844)
- KLRA15 results in increased susceptibility to MRK 003 (PMID 19903844)
- KLRA16 results in increased susceptibility to MRK 003 (PMID 19903844)
- KLRA21 results in increased susceptibility to MRK 003 (PMID 19903844)
- KLRA22 results in increased susceptibility to MRK 003 (PMID 19903844)
- KLRA23 results in increased susceptibility to MRK 003 (PMID 19903844)
- KLRA4 results in increased susceptibility to MRK 003 (PMID 19903844)
- KLRA7 results in increased susceptibility to MRK 003 (PMID 19903844)
- KRT14 results in decreased susceptibility to MRK 003 (PMID 19903844)
- KRT19 results in decreased susceptibility to MRK 003 (PMID 19903844)
- KRT7 results in decreased susceptibility to MRK 003 (PMID 19903844)
- KRTCAP3 results in decreased susceptibility to MRK 003 (PMID 19903844)
- LCE1H results in increased susceptibility to MRK 003 (PMID 19903844)
- LEFTY1 results in increased susceptibility to MRK 003 (PMID 19903844)
- LGALS1 results in increased susceptibility to MRK 003 (PMID 19903844)
- LGALS3 results in increased susceptibility to MRK 003 (PMID 19903844)
- LGI2 results in increased susceptibility to MRK 003 (PMID 19903844)
- LGMN results in increased susceptibility to MRK 003 (PMID 19903844)
- LILRA6 results in increased susceptibility to MRK 003 (PMID 19903844)
